# wis4

Organism: Schizosaccharomyces pombe
Source: Gene Ontology annotations (PomBase)

Targets (1):
- wis1 (SPBC409.07c), mitogen-activated protein kinase kinase Wis1: target of MAP kinase kinase activity, direct assay, during or as part of stress-activated MAPK cascade, PMID 9321395; target of MAP kinase kinase kinase activity, direct assay, PMID 9718372

Regulator gene: SPAC9G1.02, MAP kinase kinase kinase Wis4
